SB 203580 (part 4 of 6)
Homo sapiens, Comparative Toxicogenomics Database, MeSH C093642

- SB 203580 inhibits the reaction [[MAP3K1 gene mutant form results in increased activity of MAP3K1 protein] which results in increased susceptibility to Tetradecanoylphorbol Acetate] (PMID 27278863, 27278863)
- SB 203580 inhibits the reaction [4-vinyl-2,6-dimethoxyphenol results in decreased phosphorylation of MAPK1 protein] (PMID 30653946)
- SB 203580 inhibits the reaction [Dinitrochlorobenzene results in decreased phosphorylation of MAPK1 protein] (PMID 18495191)
- SB 203580 inhibits the reaction [Estradiol results in increased phosphorylation of and results in increased activity of MAPK1 protein] (PMID 17689939)
- SB 203580 inhibits the reaction [honokiol results in increased phosphorylation of MAPK1 protein] (PMID 33550458)
- SB 203580 inhibits the reaction [Resveratrol results in increased phosphorylation of and results in increased activity of MAPK1 protein] (PMID 17689939)
- SB 203580 inhibits the reaction [Thimerosal results in decreased phosphorylation of MAPK1 protein] (PMID 18495191)
- SB 203580 promotes the reaction [bufalin results in increased phosphorylation of MAPK1 protein] (PMID 10712238)
- SB 203580 promotes the reaction [sodium arsenite results in increased phosphorylation of MAPK1 protein] (PMID 12547826)
- SB 203580 promotes the reaction [TNF protein results in increased phosphorylation of MAPK1 protein] (PMID 15588916)
- [Temozolomide results in decreased susceptibility to Temozolomide] promotes the reaction [[thymoquinone co-treated with SB 203580] results in increased phosphorylation of MAPK1 protein] (PMID 36176197)
- [thymoquinone co-treated with SB 203580] results in increased phosphorylation of MAPK1 protein (PMID 36176197)
- Cadmium Chloride inhibits the reaction [SB 203580 results in decreased expression of MAPK11 mRNA] (PMID 19757093)
- Cadmium Chloride inhibits the reaction [SB 203580 results in increased expression of MAPK11 protein] (PMID 19757093)
- SB 203580 inhibits the reaction [Cadmium Chloride results in increased expression of MAPK11 protein] (PMID 19757093)
- SB 203580 inhibits the reaction [MAPK11 protein results in increased phosphorylation of SOD2 protein] (PMID 24465521)
- [SB 203580 co-treated with Cadmium Chloride] results in increased expression of MAPK13 mRNA (PMID 19757093)
- SB 203580 inhibits the reaction [11,11'-dideoxyverticilin results in increased expression of and results in increased phosphorylation of MAPK14 protein] (PMID 15963507)
- SB 203580 inhibits the reaction [benz(a)anthracene results in increased phosphorylation of MAPK14 protein] (PMID 21635667)
- SB 203580 inhibits the reaction [benzo(k)fluoranthene results in increased phosphorylation of MAPK14 protein] (PMID 21635667)
- SB 203580 inhibits the reaction [Cadmium Chloride results in decreased expression of MAPK14 mRNA] (PMID 19757093)
- SB 203580 inhibits the reaction [Cadmium results in increased phosphorylation of MAPK14 protein] (PMID 20232314)
- SB 203580 inhibits the reaction [cinnamaldehyde results in increased phosphorylation of MAPK14 protein] (PMID 15964311)
- SB 203580 inhibits the reaction [dracorhodin analog results in increased phosphorylation of MAPK14 protein] (PMID 16864444)
- SB 203580 inhibits the reaction [Geraniin results in increased activity of MAPK14 protein] (PMID 27097871)
- SB 203580 inhibits the reaction [Homocysteine results in increased phosphorylation of MAPK14 protein] (PMID 19767766)
- SB 203580 inhibits the reaction [icaritin results in increased phosphorylation of MAPK14 protein] (PMID 38431053)
- SB 203580 inhibits the reaction [indeno(1,2,3-cd)pyrene results in increased phosphorylation of MAPK14 protein] (PMID 21635667)
- SB 203580 inhibits the reaction [Lipopolysaccharides results in increased phosphorylation of MAPK14 protein] (PMID 22226621)
- SB 203580 inhibits the reaction [Methotrexate results in increased phosphorylation of MAPK14 protein] (PMID 19100307)
- SB 203580 inhibits the reaction [Tetradecanoylphorbol Acetate promotes the reaction [Arsenic Trioxide results in increased phosphorylation of and results in increased activity of MAPK14 protein]] (PMID 14610070)
- SB 203580 inhibits the reaction [4-vinyl-2,6-dimethoxyphenol results in decreased phosphorylation of MAPK3 protein] (PMID 30653946)
- SB 203580 inhibits the reaction [Dinitrochlorobenzene results in decreased phosphorylation of MAPK3 protein] (PMID 18495191)
- SB 203580 inhibits the reaction [Estradiol results in increased phosphorylation of and results in increased activity of MAPK3 protein] (PMID 17689939)
- SB 203580 inhibits the reaction [honokiol results in increased phosphorylation of MAPK3 protein] (PMID 33550458)
- SB 203580 inhibits the reaction [Resveratrol results in increased phosphorylation of and results in increased activity of MAPK3 protein] (PMID 17689939)
- SB 203580 inhibits the reaction [Thimerosal results in decreased phosphorylation of MAPK3 protein] (PMID 18495191)
- SB 203580 promotes the reaction [bufalin results in increased phosphorylation of MAPK3 protein] (PMID 10712238)
- SB 203580 promotes the reaction [sodium arsenite results in increased phosphorylation of MAPK3 protein] (PMID 12547826)
- SB 203580 promotes the reaction [TNF protein results in increased phosphorylation of MAPK3 protein] (PMID 15588916)
- [Temozolomide results in decreased susceptibility to Temozolomide] promotes the reaction [[thymoquinone co-treated with SB 203580] results in increased phosphorylation of MAPK3 protein] (PMID 36176197)
- [thymoquinone co-treated with SB 203580] results in increased phosphorylation of MAPK3 protein (PMID 36176197)
- SB 203580 inhibits the reaction [4-vinyl-2,6-dimethoxyphenol results in increased phosphorylation of MAPK8 protein] (PMID 30653946)
- SB 203580 inhibits the reaction [cinnamaldehyde results in increased phosphorylation of MAPK8 protein] (PMID 15964311)
- SB 203580 inhibits the reaction [Oxygen deficiency results in increased activity of MAPK8 protein] (PMID 13679210)
- SB 203580 inhibits the reaction [polyhexamethyleneguanidine results in increased phosphorylation of MAPK8 protein] (PMID 30935901)
- SB 203580 promotes the reaction [Arsenic Trioxide results in increased phosphorylation of and results in increased activity of MAPK8 protein] (PMID 16818652)
- SB 203580 promotes the reaction [nickel sulfate results in increased phosphorylation of MAPK8 protein] (PMID 18495191)
- SB 203580 inhibits the reaction [4-vinyl-2,6-dimethoxyphenol results in increased phosphorylation of MAPK9 protein] (PMID 30653946)
- SB 203580 promotes the reaction [Arsenic Trioxide results in increased phosphorylation of and results in increased activity of MAPK9 protein] (PMID 16818652)
- SB 203580 inhibits the reaction [Arsenic Trioxide results in increased activity of MAPKAPK2 protein] (PMID 12239215)
- SB 203580 inhibits the reaction [arsenite results in increased activity of MAPKAPK2 protein] (PMID 9545260)
- SB 203580 inhibits the reaction [Cadmium Chloride results in increased phosphorylation of MAPKAPK2 protein] (PMID 21219922)
- SB 203580 inhibits the reaction [Lipopolysaccharides results in increased phosphorylation of and results in increased activity of MAPKAPK2 protein] (PMID 21135123)
- SB 203580 inhibits the reaction [LY 303511 results in increased phosphorylation of MAPKAPK2 protein] (PMID 24176848)
- SB 203580 inhibits the reaction [Methotrexate results in increased expression of MAPKAPK2 protein] (PMID 19100307)
- SB 203580 inhibits the reaction [Mustard Gas results in increased phosphorylation of and results in increased activity of MAPKAPK2 protein] (PMID 23851002)
- SB 203580 inhibits the reaction [sodium arsenite results in increased activity of MAPKAPK2 protein] (PMID 12547826)
- SB 203580 inhibits the reaction [sodium arsenite results in increased phosphorylation of and results in increased activity of MAPKAPK2 protein] (PMID 18476811)
- SB 203580 inhibits the reaction [sodium arsenite results in increased phosphorylation of MAPKAPK2 protein] (PMID 15362974)
- SB 203580 inhibits the reaction [Sodium Fluoride results in increased phosphorylation of MAPKAPK2 protein] (PMID 19376214)
- SB 203580 inhibits the reaction [Sorbitol results in increased phosphorylation of MAPKAPK2 protein] (PMID 15362974)
- SB 203580 inhibits the reaction [Tretinoin results in increased phosphorylation of MAPKAPK2 protein] (PMID 30709899)
- SB 203580 inhibits the reaction [sodium arsenite results in increased activity of MAPKAPK3 protein] (PMID 12547826)
- SB 203580 inhibits the reaction [Acrolein results in increased phosphorylation of MAPT protein] (PMID 12605413)
- SB 203580 inhibits the reaction [cyanoginosin LR results in increased phosphorylation of MAPT protein] (PMID 23929704)
- [Temozolomide results in decreased susceptibility to Temozolomide] inhibits the reaction [SB 203580 results in decreased expression of MGMT protein] (PMID 36176197)
- [[Temozolomide results in decreased susceptibility to Temozolomide] which results in increased susceptibility to SB 203580] which results in increased expression of MGMT protein (PMID 36176197)
- SB 203580 inhibits the reaction [TGFB1 protein results in increased expression of MIR143] (PMID 21712382)
- SB 203580 inhibits the reaction [TGFB1 protein results in increased expression of MIR145] (PMID 21712382)
- Resveratrol promotes the reaction [SB 203580 results in increased expression of MIR328 mRNA] (PMID 25605016)
- SB 203580 inhibits the reaction [Cannabidiol results in increased expression of MITF mRNA] (PMID 28601556)
- [2-(2-amino-3-methoxyphenyl)-4H-1-benzopyran-4-one co-treated with SB 203580] inhibits the reaction [Tetradecanoylphorbol Acetate results in increased phosphorylation of MKNK1 protein] (PMID 12781867)
- 2-(2-amino-3-methoxyphenyl)-4H-1-benzopyran-4-one promotes the reaction [SB 203580 inhibits the reaction [Tetradecanoylphorbol Acetate results in increased activity of MKNK1 protein]] (PMID 9545260)
- SB 203580 inhibits the reaction [Anisomycin results in increased activity of MKNK1 protein] (PMID 9545260)
- SB 203580 inhibits the reaction [arsenite results in increased activity of MKNK1 protein] (PMID 9545260)
- SB 203580 inhibits the reaction [Tetradecanoylphorbol Acetate results in increased activity of MKNK1 protein] (PMID 9545260)
- SB 203580 promotes the reaction [2-(2-amino-3-methoxyphenyl)-4H-1-benzopyran-4-one inhibits the reaction [Tetradecanoylphorbol Acetate results in increased activity of MKNK1 protein]] (PMID 9545260)
- SB 203580 inhibits the reaction [2-(1'H-indole-3'-carbonyl)thiazole-4-carboxylic acid methyl ester results in increased expression of and results in increased activity of MMP1 protein] (PMID 24469321)
- SB 203580 inhibits the reaction [benzo(k)fluoranthene results in increased expression of MMP1 mRNA] (PMID 21635667)
- SB 203580 inhibits the reaction [Tetrachlorodibenzodioxin results in increased expression of and results in increased activity of MMP1 protein] (PMID 24469321)
- SB 203580 inhibits the reaction [Tetradecanoylphorbol Acetate results in increased expression of MMP1 protein] (PMID 20004183)
- SB 203580 inhibits the reaction [S100A4 protein results in increased expression of MMP13 protein] (PMID 16948116)
- SB 203580 inhibits the reaction [Tetradecanoylphorbol Acetate results in increased expression of MMP13 protein] (PMID 20004183)
- brazilein promotes the reaction [SB 203580 results in decreased expression of and results in decreased activity of MMP2 protein] (PMID 23707804)
- SB 203580 affects the reaction [U 0126 promotes the reaction [Plant Extracts results in decreased expression of MMP2 protein]] (PMID 28181379)
- SB 203580 inhibits the reaction [benz(a)anthracene results in increased expression of MMP2 mRNA] (PMID 21635667)
- SB 203580 inhibits the reaction [Glucose promotes the reaction [Air Pollutants results in increased activity of MMP2 protein]] (PMID 26179980)
- SB 203580 inhibits the reaction [Glucose promotes the reaction [Particulate Matter results in increased activity of MMP2 protein]] (PMID 26179980)
- SB 203580 inhibits the reaction [indeno(1,2,3-cd)pyrene results in increased expression of MMP2 mRNA] (PMID 21635667)
- SB 203580 inhibits the reaction [Norepinephrine results in increased expression of MMP2 mRNA] (PMID 24929186)
- SB 203580 inhibits the reaction [taiwanin E results in decreased expression of MMP2 protein] (PMID 27807932)
- SB 203580 inhibits the reaction [Tetradecanoylphorbol Acetate results in increased activity of MMP2 protein] (PMID 20599481)
- SB 203580 inhibits the reaction [Tetradecanoylphorbol Acetate results in increased expression of MMP2 mRNA] (PMID 20599481)
- SB 203580 promotes the reaction [brazilein results in decreased expression of and results in decreased activity of MMP2 protein] (PMID 23707804)
- SB 203580 promotes the reaction [Resveratrol results in decreased expression of and results in decreased activity of MMP2 protein] (PMID 25605016)
- SB 203580 promotes the reaction [Resveratrol results in decreased expression of MMP2] (PMID 24841706)
- SB 203580 results in decreased expression of and results in decreased activity of MMP2 protein (PMID 23707804)
- SB 203580 inhibits the reaction [benzo(k)fluoranthene results in increased expression of MMP25 mRNA] (PMID 21635667)
- SB 203580 inhibits the reaction [Tetradecanoylphorbol Acetate results in increased expression of MMP3 protein] (PMID 20004183)
- [kahweol acetate co-treated with SB 203580] inhibits the reaction [Tetradecanoylphorbol Acetate results in increased secretion of and results in increased activity of MMP9 protein] (PMID 30590137)
- SB 203580 inhibits the reaction [Arsenic Trioxide results in increased expression of MMP9 mRNA] (PMID 27829220)
- SB 203580 inhibits the reaction [Arsenic Trioxide results in increased expression of MMP9 protein] (PMID 27829220)
- SB 203580 inhibits the reaction [FSL-1 lipoprotein, synthetic results in increased expression of MMP9 mRNA] (PMID 25200491)
- SB 203580 inhibits the reaction [FSL-1 lipoprotein, synthetic results in increased secretion of MMP9 protein] (PMID 25200491)
- SB 203580 inhibits the reaction [Glucose promotes the reaction [Air Pollutants results in increased activity of MMP9 protein]] (PMID 26179980)
- SB 203580 inhibits the reaction [Glucose promotes the reaction [Particulate Matter results in increased activity of MMP9 protein]] (PMID 26179980)
- SB 203580 inhibits the reaction [hydroquinone results in increased secretion of MMP9 protein] (PMID 26807887)
- SB 203580 inhibits the reaction [Oxidopamine results in increased expression of MMP9 mRNA] (PMID 19962414)
- SB 203580 inhibits the reaction [taiwanin E results in decreased expression of MMP9 protein] (PMID 27807932)
- SB 203580 inhibits the reaction [tetrabromobisphenol A results in increased expression of MMP9 mRNA] (PMID 30766661)
- SB 203580 inhibits the reaction [Tetradecanoylphorbol Acetate results in increased secretion of and results in increased activity of MMP9 protein] (PMID 20152819, 30590137)
- SB 203580 inhibits the reaction [Tetradecanoylphorbol Acetate results in increased secretion of MMP9 protein] (PMID 21354279)
- SB 203580 inhibits the reaction [thymoquinone results in decreased expression of MMP9 protein] (PMID 27060453)
- SB 203580 inhibits the reaction [TNF protein results in increased expression of and results in increased activity of MMP9 protein] (PMID 22705379)
- SB 203580 promotes the reaction [3,5-bis(2-fluorobenzylidene)piperidin-4-one inhibits the reaction [Tetradecanoylphorbol Acetate results in increased activity of MMP9 protein]] (PMID 36413041)
- SB 203580 promotes the reaction [ovatodiolide results in decreased activity of MMP9 protein] (PMID 22033475)
- SB 203580 promotes the reaction [Resveratrol results in decreased expression of MMP9] (PMID 24841706)
- SB 203580 promotes the reaction [Resveratrol results in increased expression of and results in increased activity of MMP9 protein] (PMID 23229870)
- SB 203580 inhibits the reaction [Cadmium results in increased expression of MT3] (PMID 21783819)
- SB 203580 inhibits the reaction [Particulate Matter results in increased expression of MUC4 mRNA] (PMID 28049186)
- SB 203580 inhibits the reaction [Particulate Matter results in increased expression of MUC4 protein] (PMID 28049186)
- SB 203580 inhibits the reaction [Vehicle Emissions results in increased expression of MUC4 mRNA] (PMID 28049186)
- SB 203580 inhibits the reaction [Vehicle Emissions results in increased expression of MUC4 protein] (PMID 28049186)
- SB 203580 inhibits the reaction [o,p'-DDT results in increased expression of MUC5AC mRNA] (PMID 34167450)
- SB 203580 inhibits the reaction [polyhexamethyleneguanidine results in increased expression of MUC5AC mRNA] (PMID 30935901)
- SB 203580 inhibits the reaction [polyhexamethyleneguanidine results in increased expression of MUC5AC protein] (PMID 30935901)
- SB 203580 inhibits the reaction [Tetrachlorodibenzodioxin results in increased expression of MUC5AC mRNA] (PMID 20971882)
- SB 203580 inhibits the reaction [Cadmium Chloride results in increased expression of MUC8 mRNA] (PMID 26782637)
- SB 203580 inhibits the reaction [Cadmium results in increased expression of MYC protein] (PMID 29993192)
- SB 203580 inhibits the reaction [TGFB1 protein results in increased expression of MYOCD mRNA] (PMID 21712382)
- SB 203580 inhibits the reaction [Arsenic Trioxide results in increased phosphorylation of and affects the localization of NCF1 protein] (PMID 18424721)
- 2-(2-amino-3-methoxyphenyl)-4H-1-benzopyran-4-one promotes the reaction [SB 203580 inhibits the reaction [Quercetin affects the localization of NFE2L2 protein]] (PMID 17433488)
- Cycloheximide inhibits the reaction [SB 203580 affects the reaction [Quercetin affects the localization of NFE2L2 protein]] (PMID 22197970)
- Cycloheximide inhibits the reaction [[SB 203580 co-treated with Quercetin] results in increased expression of NFE2L2 protein] (PMID 22197970)
- SB 203580 affects the reaction [Quercetin affects the localization of NFE2L2 protein] (PMID 22197970)
- [SB 203580 co-treated with Cycloheximide] inhibits the reaction [Quercetin results in decreased expression of NFE2L2 protein] (PMID 22197970)
- [SB 203580 co-treated with Quercetin] results in increased expression of NFE2L2 protein (PMID 22197970)
- SB 203580 inhibits the reaction [gallium nitrate results in increased activity of NFE2L2 protein] (PMID 18586083)
- SB 203580 inhibits the reaction [Quercetin affects the localization of and results in increased activity of NFE2L2 protein] (PMID 27454768)
- SB 203580 inhibits the reaction [Quercetin affects the localization of NFE2L2 protein] (PMID 17433488)
- SB 203580 inhibits the reaction [Quercetin results in decreased expression of NFE2L2 protein] (PMID 22197970)
- SB 203580 promotes the reaction [2-(2-amino-3-methoxyphenyl)-4H-1-benzopyran-4-one inhibits the reaction [Quercetin affects the localization of NFE2L2 protein]] (PMID 17433488)
- SB 203580 inhibits the reaction [indoleacetic acid affects the localization of NFKB1 protein] (PMID 30324315)
- SB 203580 inhibits the reaction [1,2,5,8-tetrahydroxy anthraquinone results in increased expression of NFKBIA protein] (PMID 33030807)
- SB 203580 inhibits the reaction [[Cadmium Chloride results in increased abundance of Cadmium] which results in increased phosphorylation of NFKBIA protein] (PMID 30478740)
- SB 203580 inhibits the reaction [Glucose results in increased phosphorylation of NFKBIA protein] (PMID 19132243)
- SB 203580 inhibits the reaction [[Cadmium Chloride results in increased abundance of Cadmium] which results in increased expression of NLRP3 protein] (PMID 34510229)
- SB 203580 inhibits the reaction [Tetradecanoylphorbol Acetate results in increased expression of NOS2 protein] (PMID 20004183)
- SB 203580 inhibits the reaction [arsenite results in increased phosphorylation of and results in increased activity of NOS3 protein] (PMID 11788791)
- SB 203580 inhibits the reaction [o,p'-DDT results in increased activity of NOTCH1 protein] (PMID 18791200)
- SB 203580 inhibits the reaction [Particulate Matter analog results in increased expression of NQO1 mRNA] (PMID 16920990)
- SB 203580 inhibits the reaction [Particulate Matter analog results in increased expression of NQO1 protein] (PMID 16920990)
- SB 203580 inhibits the reaction [Plant Extracts results in increased expression of NQO1 protein] (PMID 30626086)
- SB 203580 inhibits the reaction [Quercetin results in increased expression of NQO1 mRNA] (PMID 27454768)
- SB 203580 inhibits the reaction [Vehicle Emissions analog results in increased expression of NQO1 mRNA] (PMID 16920990)
- SB 203580 inhibits the reaction [Vehicle Emissions analog results in increased expression of NQO1 protein] (PMID 16920990)
- SB 203580 inhibits the reaction [deacylcortivazol results in increased phosphorylation of NR3C1 protein] (PMID 15817653)
- SB 203580 inhibits the reaction [Dexamethasone results in increased phosphorylation of NR3C1 protein] (PMID 15817653)
- SB 203580 inhibits the reaction [Arsenic Trioxide results in decreased expression of OCLN protein] (PMID 32683294)
- SB 203580 inhibits the reaction [Clopidogrel results in decreased expression of OCLN protein] (PMID 23220562)
- SB 203580 inhibits the reaction [1,4-naphthoquinone analog results in increased cleavage of PARP1 protein] (PMID 30871965)
- SB 203580 inhibits the reaction [3-oxo-29-noroleana-1,9(11),12-trien-2,20-dicarbonitrile results in increased cleavage of PARP1 protein] (PMID 24036456)
- SB 203580 inhibits the reaction [Arsenic Trioxide results in increased cleavage of PARP1 protein] (PMID 16328441)
- SB 203580 inhibits the reaction [CSC-3436 promotes the reaction [TNFSF10 protein results in increased cleavage of PARP1 protein]] (PMID 34599545)
- SB 203580 inhibits the reaction [Doxorubicin results in increased cleavage of PARP1 protein] (PMID 16843435)
- SB 203580 inhibits the reaction [Emodin results in increased cleavage of PARP1 protein] (PMID 27032576)
- SB 203580 inhibits the reaction [isoliensinine results in increased cleavage of PARP1 protein] (PMID 26219228)
- SB 203580 inhibits the reaction [Lapatinib inhibits the reaction [sodium arsenite results in decreased cleavage of PARP1 protein]] (PMID 32890875)
- SB 203580 inhibits the reaction [Oxidopamine results in increased cleavage of PARP1 protein] (PMID 25446857)
- SB 203580 inhibits the reaction [Rotenone results in increased cleavage of PARP1 protein] (PMID 19777565)
- SB 203580 inhibits the reaction [scutebarbatine A results in increased cleavage of PARP1 protein] (PMID 37072049)
- SB 203580 inhibits the reaction [Tamoxifen results in increased cleavage of PARP1 protein] (PMID 14645110)
- SB 203580 inhibits the reaction [TNFSF10 protein promotes the reaction [CSC-3436 results in increased cleavage of PARP1 protein]] (PMID 34599545)
- SB 203580 promotes the reaction [luteolin-7-glucoside results in increased cleavage of PARP1 protein] (PMID 34165247)
- SB 203580 promotes the reaction [[sodium arsenite co-treated with TNF protein] results in increased cleavage of PARP1 protein] (PMID 29479036)
- SB 203580 inhibits the reaction [Lapatinib inhibits the reaction [sodium arsenite results in increased expression of PCNA protein]] (PMID 32890875)
- SB 203580 results in decreased susceptibility to [PDGFB protein binds to PDGFB protein] (PMID 23457620)
- SB 203580 inhibits the reaction [Glucose affects the localization of PDX1 protein] (PMID 11574405, 9873045)
- SB 203580 inhibits the reaction [[Glucose co-treated with sodium arsenite] affects the localization of PDX1 protein] (PMID 11574405)
- SB 203580 inhibits the reaction [Glucose results in increased phosphorylation of and results in increased activity of PDX1 protein] (PMID 9873045)
- SB 203580 inhibits the reaction [sodium arsenite affects the localization of PDX1 protein] (PMID 9873045)
- SB 203580 inhibits the reaction [sodium arsenite results in increased phosphorylation of and results in increased activity of PDX1 protein] (PMID 9873045)
- SB 203580 inhibits the reaction [Capsaicin results in increased phosphorylation of PLA2G4A protein] (PMID 19959817)
- SB 203580 inhibits the reaction [lipopolysaccharide, Escherichia coli O111 B4 results in increased expression of PLA2G7 mRNA] (PMID 21432021)
- SB 203580 inhibits the reaction [Lipopolysaccharides results in increased expression of PLA2G7 protein] (PMID 21176638)
- SB 203580 inhibits the reaction [Tobacco Smoke Pollution analog results in increased expression of PLD1 mRNA] (PMID 26763395)
- SB 203580 inhibits the reaction [Tobacco Smoke Pollution analog results in increased phosphorylation of PLD1 protein] (PMID 26763395)
- SB 203580 inhibits the reaction [PLD2 protein promotes the reaction [epigallocatechin gallate results in increased expression of PTGS2 protein]] (PMID 15210717)
- SB 203580 inhibits the reaction [(1R,3S,3aR,8bS)-3a-(4-Bromophenyl)-6,8-dimethoxy-3-phenyl-2,3,3a,8b-tetrahydro-1H-cyclopenta(b)benzofuran-1,8b-diol results in decreased expression of POU5F1 protein] (PMID 24607276)
- SB 203580 inhibits the reaction [Indomethacin results in increased expression of PPARD protein] (PMID 17341418)
